Type: synthetic organic

Targets:
1. Peroxisome proliferator-activated receptor-α (agonist; pKd 6.8; unknown; PMID 1324435)
2. Peroxisome proliferator-activated receptor-γ (agonist, full agonist; pKd 6.5; unknown; PMID 9113987)

Ligand: GW2331